MNXR187478: hydroxylamine:oxygen oxidoreductase

Reaction: nitrite [side 1] + 5 H(+) [side 2] + 4 Cytochromes-C-Reduced [side 2] = 4 an oxidized c-type cytochrome [side 2] + hydroxylamine [side 1] + H2O [side 1]
Mass and charge balanced. Transport between compartments.

The same reaction in each source database:
- ModelSEED rxn47502 (hydroxylamine:oxygen oxidoreductase): H2O [inside] + Hydroxylamine [inside] + 4 Cytochromes-C-Oxidized [outside] = 4 H+ [inside] + Nitrite [inside] + 4 Cytochromes-C-Reduced [outside]
